p-mTOR triggers progression of the cells to G1 phase of the cell cycle
Persistent hyperinsulinemic hypoglycemia of infancy: constitutive activation of the mTOR pathway with associated exocrine-islet transdifferentiation and therapeutic implications. Sanda Alexandrescu, et al. Int J Clin Exp Pathol. 2010;3(7):691-705. PMC2933389, Figure 7

p-mTOR triggers progression of the cells to G1 phase of the cell cycle. In diffuse PHHI, the mature acinar and ductal cells with admixed endocrine and exocrine component express p-mTOR on the plasmalemmal aspect, and these cells enter cell cycle, as it is highlighted by the expression of Ki67. However, they do not progress to S phase (Skp2 of 0.18%). These cells have nuclear expression of p27Kip1 - a Cyclin E/Cdk2 complex inhibitor; these findings support the theory that there is G0/G1 phase arrest in diffuse PHHI.
